# Secretoglobin
Organism: Homo sapiens
Source: UniProt family, family

Members (11):
1. SCGB1A1, SCGB1C1, SCGB1C2, SCGB1D1, SCGB1D2, SCGB1D4, SCGB2A1, SCGB2A2, SCGB2B2, SCGB3A1, SCGB3A2